Candidate Homo sapiens genes, from OCR of the figure and alias matching: MT-ND1, MT-ND3, MT-ND2

Caption: Intuitive schematic illustration of the synthetic pathway for the fabrication of Nd2O3 electrodes
Paper: Precursor Concentration-Dependent Sol–Gel Dynamics in Neodymium Oxide: From Gel Framework to Electrochemical Functionality in Asymmetric Supercapacitors. Rutuja U. Amate, et al. Gels. 2025 Nov;11(11). PMC12652413, F10
Pathway figure: Precursor Concentration-Dependent Sol–Gel Dynamics in Neodymium Oxide: From Gel Framework to Electrochemical Functionality in Asymmetric Supercapacitors
